# Zur regulon

Organism: Janibacter sp. HTCC2649
Source: RegPrecise 3
Regulator type: Transcription factor
Regulation mode: repressor
Size: 4 genes in 1 operons
Method: comparative genomics reconstruction; positions are relative to the first gene's start codon

Regulated operons:
Operon znuA-znuC-znuB-zur
  Sites: AGTTGACAATCATTCTCAACT at -39 (score 5); AGTTGAGAATGATTGTCATGA at -17 (score 5.2)
  znuA (JNB_04825): Zinc ABC transporter, periplasmic-binding protein ZnuA
  znuC (JNB_04830): Zinc ABC transporter, ATP-binding protein ZnuC
  znuB (JNB_04835): Zinc ABC transporter, inner membrane permease protein ZnuB
  zur (JNB_04840): Zinc homeostasis transcriptional regulator Zur, Fur family

Biological process: Zinc homeostasis
Effector: Zinc ion, (Zn2+)
Regulator family: FUR
Regulator locus tag: JNB_04840
Regulog: Zur - Micrococcineae
